coenzyme M biosynthesis II

Organisms with evidence: Methanosarcina acetivorans, Methanocaldococcus jannaschii, Roseovarius nubinhibens ISM
Source: MetaCyc
The source copy stores no step order; order and directions below are inferred from shared metabolites.

Steps:
1. H+ + O-phospho-L-serine + sulfite => L-cysteate + phosphate (EC 2.5.1.76; RXN-11108)
   enzyme: cysteate synthase [Methanosarcina acetivorans], encoded by MA_3297; cofactors: pyridoxal 5'-phosphate
2. L-cysteate + 2-oxoglutarate <=> 3-sulfopyruvate + L-glutamate (EC 2.6.1.1; RXN-11737)
   enzyme: cysteate aminotransferase [Methanocaldococcus jannaschii], encoded by serC (MJ0959)
   enzyme: L-cysteate aminotransferase, gene not recorded
   enzyme: cysteate aminotransferase [Methanosarcina acetivorans], encoded by serC (MA_2304); cofactors: pyridoxal 5'-phosphate
3. H+ + 3-sulfopyruvate => sulfoacetaldehyde + CO2 (EC 4.1.1.79; R231-RXN)
   enzyme: sulfopyruvate decarboxylase [Roseovarius nubinhibens], encoded by comE (A3SN10) + comD (A3SN11)
   enzyme: sulfopyruvate decarboxylase [Methanosarcina acetivorans], encoded by comDE (MA_3298); cofactors: thiamine diphosphate
   enzyme: sulfopyruvate decarboxylase [Methanocaldococcus jannaschii], encoded by comD (MJ0255.1) + comE (MJ0256); cofactors: thiamine diphosphate
4. sulfoacetaldehyde + L-cysteine => H+ + 2-(sulfomethyl)thiazolidine-4-carboxylate + H2O (R232-RXN)
   no enzyme is linked to this step in the database
5. 2-(sulfomethyl)thiazolidine-4-carboxylate + H+ + a reduced unknown electron carrier => sulfoethylcysteine + an oxidized unknown electron carrier (R233-RXN)
   no enzyme is linked to this step in the database
6. sulfoethylcysteine + H2O => ammonium + coenzyme M + pyruvate (R234-RXN)
   no enzyme is linked to this step in the database

Genes (5): MA_3297, serC, comE, comD, comDE

Identifier: PWY-6643
Synonyms: CoM biosynthesis II
Pathway class: Coenzyme M Biosynthesis
Expected taxonomic range: Methanomicrobiales; Methanosarcinales
